Curated chemical-gene interactions, Comparative Toxicogenomics Database
Organism: Homo sapiens

The compound results in increased metabolism of protein:
- CYP2D6 (PMID 20345925)

Interactions in context:
- Quinidine inhibits the reaction [the compound results in increased metabolism of CYP2D6 protein] (PMID 20345925)

Compound: 3-(2-(N,N-diethyl-N-methylammonium)ethyl)-7-methoxy-4-methylcoumarin (MeSH C437963)
